MNXR163002: reaction in the MetaNetX namespace

Reaction: Thiomethyl-conjugate-acetaminophen [side 1] = Thiomethyl-conjugate-acetaminophen [side 2]
Mass and charge balanced. Transport between compartments.
Compounds:
- Thiomethyl-conjugate-acetaminophen (MNXM744920; biggM:tmacmp), C9H11NO2S, charge 0, SMILES CSC1=C(O)C=CC(NC(C)=O)=C1

The same reaction in each source database:
- BiGG TMACMPitr: Thiomethyl-conjugate-acetaminophen [cytosol] = Thiomethyl-conjugate-acetaminophen [endoplasmic reticulum]
- VMH TMACMPitr: thiomethyl-conjugate-acetaminophen [endoplasmic reticulum] => thiomethyl-conjugate-acetaminophen [cytosol]
- VMH TMACMPte: thiomethyl-conjugate-acetaminophen [cytosol] => thiomethyl-conjugate-acetaminophen [extracellular]
- VMH TMACMPtepp: thiomethyl-conjugate-acetaminophen [cytosol] => thiomethyl-conjugate-acetaminophen [periplasm]
- VMH TMACMPtex: thiomethyl-conjugate-acetaminophen [extracellular] => thiomethyl-conjugate-acetaminophen [periplasm]
